Targets of ASH1
Saccharomyces cerevisiae S288C, Saccharomyces Genome Database

Regulator gene: YKL185W, DNA-binding transcription repressor ASH1

Activated targets (1):
- XRN1 (YGL173C), chromatin-binding exonuclease XRN1
